f11r.1 (ZFIN:ZDB-GENE-030131-2416)
GO-CAM causal activity model. Organism: Danio rerio.

Annotated activities:
- f11r.1 acts causally upstream of or within hematopoietic or lymphoid organ development [mutant phenotype: PMID 25119047]
- f11r.1 acts causally upstream of or within posterior lateral line development [mutant phenotype: PMID 21144052]
- f11r.1 acts causally upstream of or within regulation of hematopoietic stem cell differentiation [mutant phenotype: PMID 25119047]
- f11r.1 has protein heterodimerization activity; input jam2a [physical interaction: PMID 25119047]